Reaction: 4-coumaroyl-CoA:agmatine N4-coumaroyltransferase
KEGG reaction R01617

Equation:
p-Coumaroyl-CoA + Agmatine <=> p-Coumaroylagmatine + CoA

Compounds:
- CoA (C00010, C21H36N7O16P3S)
- Agmatine (C00179, C5H14N4)
- p-Coumaroyl-CoA (C00223, C30H42N7O18P3S)
- p-Coumaroylagmatine (C04498, C14H20N4O2)

Substrate-product pairs:
- CoA / p-Coumaroyl-CoA (RC00004)
- Agmatine / p-Coumaroylagmatine (RC00096)

Pathways:
- Biosynthesis of various plant secondary metabolites (map00999)
- Metabolic pathways (map01100)
- Biosynthesis of secondary metabolites (map01110)

Enzymes:
- agmatine N4-coumaroyltransferase (EC 2.3.1.64)

Orthologs:
- agmatine coumaroyltransferase (ACT, K14329): Arabidopsis AACT1

Cross-references:
- RHEA: 13408
